# nucleoside:purine(pyrimidine) deoxy-D-ribosyltransferase
KEGG reaction R02806

## Equation
Thymidine + Base <=> Deoxynucleoside + Thymine

## Compounds
* Thymine (C00178, C5H6N2O2)
* Thymidine (C00214, C10H14N2O5)
* Base (C00701)
* Deoxynucleoside (C02269, C5H9O3R)

## Substrate-product pairs
* Thymine / Thymidine (RC00063)

## Enzymes
* nucleoside deoxyribosyltransferase (EC 2.4.2.6)

## Comment
* general reaction
